MLEC (malectin)
Signalling relations curated in SPIKE. Organism: Homo sapiens.

Interacts with: IKBKE (Y2H) [PMID 17145710, 17353931]; MCC (Y2H) [PMID 17145710]; TRAF6 (Y2H) [PMID 17145710, 17353931]